# Signaling pathways regulating pluripotency of stem cells
KEGG reference pathway map04550
Class: Cellular Processes > Cellular community - eukaryotes

Pluripotent stem cells (PSCs) are basic cells with an indefinite self-renewal capacity and the potential to generate all the cell types of the three germinal layers. The types of PSCs known to date include embryonic stem (ES) and induced pluripotent stem (iPS) cells. ES cells are derived from the inner cell mass (ICM) of blastocyst-stage embryos. iPS cells are generated by reprogramming somatic cells back to pluripotent state with defined reprogramming factors, Oct4, Sox2, Klf4 and c-Myc (also known as Yamanaka factors). PSCs including ES cells and iPS cells are categorized into two groups by their morphology, gene expression profile and external signal dependence. Conventional mouse-type ES/iPS cells are called 'naive state' cells. They are mainly maintained under the control of LIF and BMP signaling. On the other hand, human-type ES/iPS cells, which are in need of Activin and FGF signaling, are termed 'primed state'. However, these signaling pathways converge towards the activation of a core transcriptional network that is similar in both groups and involves OCt4, Nanog and Sox2. The three transcription factors and their downstream target genes coordinately promote self-renewal and pluripotency.

Interactions and regulation
- Key: -> activation, -| inhibition, => induced expression, =| repressed expression, --- binding, -+- dissociation, ..> indirect effect, -/- lost interaction, ... state change.
- LIF -> LIFR/IL6ST
- LIFR/IL6ST -> JAK1/JAK2/JAK3; GRB2; PIK3CA_B_D/PIK3R1_2_3
- PIK3CA_B_D/PIK3R1_2_3 -> AKT (indirect effect)
- GRB2 -> MAP2K1/MAP2K2 (indirect effect)
- MAP2K1/MAP2K2 -> ERK (phosphorylation)
- ERK -| TBX3
- TBX3 => NANOG
- NANOG => POU5F
- POU5F => SOX2
- SOX2 => NANOG
- JAK1/JAK2/JAK3 -> STAT3
- STAT3 => KLF4; MYC
- KLF4 => SOX2
- INHBA group (INHBA, INHBB, INHBC, INHBE) -> ACVR1B group (ACVR1B, ACVR1C, ACVR2A, ACVR2B)
- ACVR1B group -> SMAD2/SMAD3
- NODAL -> ACVR1B group
- BMP4 -> BMPR1A group (BMPR1A, BMPR1B, ACVR1, BMPR2)
- BMPR1A group -> SMAD1/SMAD5/SMAD9
- BMPR1A group -| ERK; P38 (indirect effect)
- SMAD1/SMAD5/SMAD9 => DUSP9; ID1 group (ID1, ID2, ID3, ID4)
- SMAD1/SMAD5/SMAD9 --- SMAD4
- DUSP9 -| ERK
- WNT1 group (WNT1, WNT2, WNT3, WNT4, WNT5, WNT6, WNT7, WNT8, WNT9, WNT10, WNT11, WNT16) -> FZD2 group (FZD2, FZD3, FZD4, FZD5_8, FZD6, FZD1_7, FZD9_10)
- FZD2 group -> DVL
- DVL -| GSK3B
- GSK3B -| CTNNB1 (phosphorylation)
- CTNNB1 -| TCF3
- TCF3 =| NR3B2
- the complex of APC + AXIN1/AXIN2 + CTNNB1 -> TCF7
- SMAD2/SMAD3 --- SMAD4
- FGF2 -> FGFR1 group (FGFR1, FGFR2, FGFR3, FGFR4)
- FGFR1 group -> HRAS/KRAS/NRAS; PIK3CA_B_D/PIK3R1_2_3
- HRAS/KRAS/NRAS -> RAF1
- RAF1 -> MAP2K1/MAP2K2 (phosphorylation)
- IGF1 -> IGF1R
- IGF1R -> PIK3CA_B_D/PIK3R1_2_3
- WNT1 group -> FZD2 group
- GSK3B -| MYC (phosphorylation)

Orthologs on the map
- wingless-type MMTV integration site family, member 2 (WNT2, K00182): human WNT2, WNT2B
- wingless-type MMTV integration site family, member 3 (WNT3, K00312): human WNT3, WNT3A
- wingless-type MMTV integration site family, member 4 (WNT4, K00408): human WNT4
- wingless-type MMTV integration site family, member 5 (WNT5, K00444): human WNT5A, WNT5B
- wingless-type MMTV integration site family, member 6 (WNT6, K00445): human WNT6
- wingless-type MMTV integration site family, member 7 (WNT7, K00572): human WNT7A, WNT7B
- wingless-type MMTV integration site family, member 8 (WNT8, K00714): human WNT8A, WNT8B
- phosphatidylinositol-4,5-bisphosphate 3-kinase catalytic subunit alpha/beta/delta (PIK3CA_B_D, K00922) [EC 2.7.1.153]: human PIK3CA, PIK3CB, PIK3CD, PIK3CG
- wingless-type MMTV integration site family, member 9 (WNT9, K01064): human WNT9A, WNT9B
- wingless-type MMTV integration site family, member 10 (WNT10, K01357): human WNT10B, WNT10A
- wingless-type MMTV integration site family, member 11 (WNT11, K01384): human WNT11
- wingless-type MMTV integration site family, member 16 (WNT16, K01558): human WNT16
- adenomatosis polyposis coli protein (APC, K02085): human APC2, APC
- catenin beta 1 (CTNNB1, K02105): human CTNNB1
- axin 1 (AXIN1, K02157): human AXIN1
- frizzled 2 (FZD2, K02235): human FZD2
- frizzled 3 (FZD3, K02329): human FZD3
- segment polarity protein dishevelled (DVL, K02353): human DVL1, DVL2, DVL3
- frizzled 4 (FZD4, fz4, K02354): human FZD4
- frizzled 5/8 (FZD5_8, fz2, K02375): human FZD5, FZD8
- frizzled 6 (FZD6, K02376): human FZD6
- frizzled 1/7 (FZD1_7, fz, K02432): human FZD1, FZD7
- transcription factor 7 (TCF7, TCF-1, K02620): human TCF7
- phosphoinositide-3-kinase regulatory subunit alpha/beta/delta (PIK3R1_2_3, K02649): human P3R3URF-PIK3R3, PIK3R5, PIK3R1, PIK3R2, PIK3R3
- GTPase HRas (HRAS, K02833): human HRAS
- frizzled 9/10 (FZD9_10, CD349_50, K02842): human FZD10, FZD9
- glycogen synthase kinase 3 beta (GSK3B, K03083) [EC 2.7.11.26]: human GSK3B
- wingless-type MMTV integration site family, member 1 (WNT1, K03209): human WNT1
- fibroblast growth factor receptor 1 (FGFR1, CD331, K04362) [EC 2.7.10.1]: human FGFR1
- growth factor receptor-bound protein 2 (GRB2, K04364): human GRB2
- RAF proto-oncogene serine/threonine-protein kinase (RAF1, K04366) [EC 2.7.11.1]: human RAF1
- mitogen-activated protein kinase kinase 1 (MAP2K1, MEK1, K04368) [EC 2.7.12.2]: human MAP2K1
- mitogen-activated protein kinase kinase 2 (MAP2K2, MEK2, K04369) [EC 2.7.12.2]: human MAP2K2
- mitogen-activated protein kinase 1/3 (ERK, MAPK1_3, K04371) [EC 2.7.11.24]: human MAPK1, MAPK3; budding yeast FUS3, KSS1
- Myc proto-oncogene protein (MYC, K04377): human MYC
- axin 2 (AXIN2, K04385): human AXIN2
- p38 MAP kinase (P38, K04441) [EC 2.7.11.24]: human MAPK14, MAPK11, MAPK13, MAPK12; budding yeast HOG1
- Janus kinase 2 (JAK2, K04447) [EC 2.7.10.2]: human JAK2
- RAC serine/threonine-protein kinase (AKT, K04456) [EC 2.7.11.1]: human AKT3, AKT1, AKT2
- mothers against decapentaplegic homolog 2 (SMAD2, K04500): human SMAD2, SMAD3
- mothers against decapentaplegic homolog 4 (SMAD4, K04501): human SMAD4
- bone morphogenetic protein 4 (BMP4, K04662): human BMP2, BMP4
- nodal (NODAL, K04666): human NODAL
- inhibin beta A chain (INHBA, K04667): human INHBA, INHBB, INHBC, INHBE
- left-right determination factor (LEFTY, K04668): human LEFTY1, LEFTY2
- activin receptor type-2A (ACVR2A, K04670) [EC 2.7.11.30]: human ACVR2A
- bone morphogenetic protein receptor type-2 (BMPR2, K04671) [EC 2.7.11.30]: human BMPR2
- bone morphogenetic protein receptor type-1A (BMPR1A, ALK3, K04673) [EC 2.7.11.30]: human BMPR1A
- activin receptor type-1 (ACVR1, ALK2, K04675) [EC 2.7.11.30]: human ACVR1
- mothers against decapentaplegic homolog 1 (SMAD1, K04676): human SMAD1
- DNA-binding protein inhibitor ID1 (ID1, K04680): human ID1, ID2, ID3, ID4
- signal transducer and activator of transcription 3 (STAT3, K04692): human STAT3
- leukemia inhibitory factor receptor (LIFR, CD118, K05058): human LIFR
- interleukin 6 signal transducer (IL6ST, GP130, K05060): human IL6ST
- insulin-like growth factor 1 receptor (IGF1R, CD221, K05087) [EC 2.7.10.1]: human IGF1R
- fibroblast growth factor receptor 2 (FGFR2, CD332, K05093) [EC 2.7.10.1]: human FGFR2
- fibroblast growth factor receptor 3 (FGFR3, CD333, K05094) [EC 2.7.10.1]: human FGFR3
- fibroblast growth factor receptor 4 (FGFR4, CD334, K05095) [EC 2.7.10.1]: human FGFR4
- leukemia inhibitory factor (LIF, K05419): human LIF
- insulin-like growth factor 1 (IGF1, K05459): human IGF1
- GTPase KRas (KRAS, KRAS2, K07827): human KRAS; budding yeast RAS2, RAS1
- GTPase NRas (NRAS, K07828): human NRAS
- one cut domain, family member 1 (hepatocyte nuclear factor 6) (ONECUT1, HNF6, K08026): human ONECUT1
- paired box protein 6 (PAX6, K08031): human PAX6
- estrogen-related receptor beta (NR3B2, ESRRB, K08553): human ESRRB
- transcription factor E2-alpha (TCF3, K09063): human TCF3
- heart-and neural crest derivatives-expressed protein 1 (HAND1, K09071): human HAND1
- neurogenin 1 (NEUROG1, K09081): human NEUROG1
- RE1-silencing transcription factor (REST, K09222): human REST
- homeobox protein HoxA/B/D1 (HOX_1, K09301): human HOXA1, HOXB1, HOXD1
- homeobox protein OTX1 (OTX1, K09326): human OTX1
- homeobox protein expressed in ES cells 1 (HESX1, K09354): human HESX1
- POU domain transcription factor, class 5 (POU5F, K09367): human POU5F1, POU5F1B
- insulin gene enhancer protein ISL-1 (ISL1, K09370): human ISL1
- zinc finger homeobox protein 3 (ZFHX3, ATBF1, K09378): human ZFHX3
- homeobox protein Nanog (NANOG, K10164): human NANOGP8, NANOG
- T-box protein 3 (TBX3, K10177): human TBX3
- telomere-associated protein RIF1 (RIF1, K11138): human RIF1
- Janus kinase 1 (JAK1, K11217) [EC 2.7.10.2]: human JAK1
- Janus kinase 3 (JAK3, K11218) [EC 2.7.10.2]: human JAK3
- histone acetyltransferase MYST3 (MYST3, KAT6A, K11305) [EC 2.3.1.48]: human KAT6A
- [histone H3]-N6,N6-dimethyl-lysine9 N-methyltransferase (SETDB1, K11421) [EC 2.1.1.366]: human SETDB2, SETDB1
- polycomb group RING finger protein 4 (PCGF4, BMI1, K11459): human COMMD3-BMI1, BMI1
- polycomb group RING finger protein 2 (PCGF2, RNF110, K11460): human PCGF2
- polycomb group RING finger protein 6 (PCGF6, MBLR, K11470): human PCGF6
- protein Jumonji (JARID2, JMJ, K11478): human JARID2
- polycomb group RING finger protein 1 (PCGF1, NSPC1, K11487): human PCGF1
- polycomb group RING finger protein 3 (PCGF3, K11488): human PCGF3
- polycomb group RING finger protein 5 (PCGF5, K11489): human PCGF5
- activin receptor type-1B (ACVR1B, ALK4, K13567) [EC 2.7.11.30]: human ACVR1B
- activin receptor type-1C (ACVR1C, ALK7, K13568) [EC 2.7.11.30]: human ACVR1C
- bone morphogenetic protein receptor type-1B (BMPR1B, ALK6, K13578) [EC 2.7.11.30]: human BMPR1B
- activin receptor type-2B (ACVR2B, K13596) [EC 2.7.11.30]: human ACVR2B
- SWI/SNF-related matrix-associated actin-dependent regulator of chromatin subfamily A containing DEAD/H box 1 (SMARCAD1, K14439) [EC 5.6.2.-]: human SMARCAD1; budding yeast FUN30
- homeobox protein Meis1 (MEIS1, K15613): human MEIS1
- mothers against decapentaplegic homolog 5 (SMAD5, K16790): human SMAD5
- mothers against decapentaplegic homolog 9 (SMAD9, SMAD8, K16791): human SMAD9
- transcription factor SOX2 (SOX group B) (SOX2, K16796): human SOX2
- DNA-binding protein inhibitor ID2 (ID2, K17693): human ID2
- DNA-binding protein inhibitor ID3 (ID3, K17694): human ID3
- DNA-binding protein inhibitor ID4 (ID4, K17695): human ID4
- krueppel-like factor 4 (KLF4, K17846): human KLF4
- myogenic factor 5 (MYF5, K18484): human MYF5
- zinc finger protein ZIC 3 (ZIC3, K18487): human ZIC3
- homeobox protein DLX5 (DLX5, K18489): human DLX5
- homeobox protein ESX1 (ESX1, K18491): human ESX1
- LIM homeobox protein 5 (LHX5, K18493): human LHX5
- fibroblast growth factor 2 (FGF2, K18497): human FGF2
- dual specificity protein phosphatase 9 (DUSP9, MKP4, K18498) [EC 3.1.3.16, 3.1.3.48]: human DUSP9
- Ski-like protein (SKIL, K18499): human SKIL
- inhibin beta B chain (INHBB, K22687): human INHBB
- inhibin beta C chain (INHBC, K22688): human INHBC
- inhibin beta E chain (INHBE, K22689): human INHBE
- mothers against decapentaplegic homolog 3 (SMAD3, K23605): human SMAD3

Related pathways
- MAPK signaling pathway (map04010)
- PI3K-Akt signaling pathway (map04151)
- Wnt signaling pathway (map04310)
- TGF-beta signaling pathway (map04350)
- JAK-STAT signaling pathway (map04630)

Cross-references
- GO: 2000036

References
- Bhartiya D and Lenka N (ed). Pluripotent Stem Cells InTech (2013) doi:10.5772/45917
- Hassani SN et al. Signaling roadmap modulating naive and primed pluripotency. Stem Cells Dev 23:193-208 (2014) doi:10.1089/scd.2013.0368
- Jaenisch R and Young R. Stem cells, the molecular circuitry of pluripotency and nuclear reprogramming. Cell 132:567-82 (2008) doi:10.1016/j.cell.2008.01.015
- Zhang H and Wang ZZ. Mechanisms that mediate stem cell self-renewal and differentiation. J Cell Biochem 103:709-18 (2008) doi:10.1002/jcb.21460
- Itoh F et al. Roles of TGF-beta family signals in the fate determination of pluripotent stem cells. Semin Cell Dev Biol 32C:98-106 (2014) doi:10.1016/j.semcdb.2014.05.017
- Saunders A et al. Concise review: pursuing self-renewal and pluripotency with the stem cell factor Nanog. Stem Cells 31:1227-36 (2013) doi:10.1002/stem.1384
- Kuijk EW et al. The different shades of mammalian pluripotent stem cells. Hum Reprod Update 17:254-71 (2011) doi:10.1093/humupd/dmq035
- Okita K and Yamanaka S. Intracellular signaling pathways regulating pluripotency of embryonic stem cells. Curr Stem Cell Res Ther 1:103-11 (2006) doi:10.2174/157488806775269061
- Niwa H et al. A parallel circuit of LIF signalling pathways maintains pluripotency of mouse ES cells. Nature 460:118-22 (2009) doi:10.1038/nature08113
- Nakai-Futatsugi Y and Niwa H. Transcription factor network in embryonic stem cells: heterogeneity under the stringency. Biol Pharm Bull 36:166-70 (2013) doi:10.1248/bpb.b12-00958
- Medvedev SP et al. Molecular basis of Mammalian embryonic stem cell pluripotency and self-renewal. Acta Naturae 2:30-46 (2010)
- Scheper W and Copray S. The molecular mechanism of induced pluripotency: a two-stage switch. Stem Cell Rev 5:204-23 (2009) doi:10.1007/s12015-009-9077-x
- Boyer LA et al. Core transcriptional regulatory circuitry in human embryonic stem cells. Cell 122:947-56 (2005) doi:10.1016/j.cell.2005.08.020
- Wang L et al. The THO complex regulates pluripotency gene mRNA export and controls embryonic stem cell self-renewal and somatic cell reprogramming. Cell Stem Cell 13:676-90 (2013) doi:10.1016/j.stem.2013.10.008
- Hasegawa Y et al. CCL2 enhances pluripotency of human induced pluripotent stem cells by activating hypoxia related genes. Sci Rep 4:5228 (2014) doi:10.1038/srep05228
- Sui L et al. Signaling pathways during maintenance and definitive endoderm differentiation of embryonic stem cells. Int J Dev Biol 57:1-12 (2013) doi:10.1387/ijdb.120115ls
- Do JT and Scholer HR. Regulatory circuits underlying pluripotency and reprogramming. Trends Pharmacol Sci 30:296-302 (2009) doi:10.1016/j.tips.2009.03.003
- Pan G and Thomson JA. Nanog and transcriptional networks in embryonic stem cell pluripotency. Cell Res 17:42-9 (2007) doi:10.1038/sj.cr.7310125
- Loh YH et al. The Oct4 and Nanog transcription network regulates pluripotency in mouse embryonic stem cells. Nat Genet 38:431-40 (2006) doi:10.1038/ng1760
- Loh YH et al. Molecular framework underlying pluripotency. Cell Cycle 7:885-91 (2008) doi:10.4161/cc.7.7.5636
- Greenow K and Clarke AR. Controlling the stem cell compartment and regeneration in vivo: the role of pluripotency pathways. Physiol Rev 92:75-99 (2012) doi:10.1152/physrev.00040.2010
- PubMed ids linked to this entry: 16153702, 16518401, 17211451, 17647265, 18220859, 18295576, 18414030, 19427042, 19551525, 19571885, 20705693, 22298652, 22649650, 23370346, 23585347, 23653415, 24147644, 24315442, 24910449, 24957798
